chenodeoxycholate (Homo sapiens): relations recorded in Recon X
Pathway Commons derived these pairs by rule from the database's reactions. Any PMIDs belong to those reactions, and may not test the pair.

chenodeoxycholate is produced from adenosine 5'-monophosphate [PMID 438652, 6173037, 10749848, 10884298, 15026425]; chenodeoxycholoyl-CoA [PMID 438652, 6173037, 10749848, 10817395, 10884298, 10944470 and 3 more].
chenodeoxycholate is used to produce adenosine 5'-monophosphate [PMID 438652, 6173037, 10749848, 10884298, 15026425]; chenodeoxycholoyl-CoA [PMID 438652, 6173037, 10749848, 10817395, 10884298, 10944470 and 3 more].
chenodeoxycholate reacts with coenzyme A(4-) [PMID 438652, 6173037, 10749848, 10817395, 10884298, 10944470 and 4 more].